Biotin biosynthesis in Escherichia fergusonii (strain ATCC 35469 / DSM 13698 / CCUG 18766 / IAM 14443 / JCM 21226 / LMG 7866 / NBRC 102419 / NCTC 12128 / CDC 0568-73)

Class: Cofactor biosynthesis

Member: 8-amino-7-oxononanoate synthase, gene bioF (EFER_2337), UniProt B7LJY7, EC 2.3.1.47
  6-carboxyhexanoyl-[ACP] + L-alanine + H(+) = (8S)-8-amino-7-oxononanoate + holo-[ACP] + CO2 [RHEA:42288]
  Cofactors: pyridoxal 5'-phosphate
  Evidence for the pathway: by sequence model
Member: Pimeloyl-[acyl-carrier protein] methyl ester esterase, gene bioH (EFER_3380), UniProt B7LSB5, EC 3.1.1.85
  6-carboxyhexanoyl-[ACP] methyl ester + H2O = 6-carboxyhexanoyl-[ACP] + methanol + H(+) [RHEA:42700]
  Location: Cytoplasm
  Function: The physiological role of BioH is to remove the methyl group introduced by BioC when the pimeloyl moiety is complete. It allows to synthesize pimeloyl-ACP via the fatty acid synthetic pathway through the hydrolysis of the ester bonds of pimeloyl-ACP esters.
  Evidence for the pathway: by sequence model

Sub-pathway: biotin from 7,8-diaminononanoate
Step 2 of 2: Biotin synthase, gene bioB (EFER_2338), UniProt B7LJY8, EC 2.8.1.6
  (4R,5S)-dethiobiotin + (sulfur carrier)-SH + 2 reduced [2Fe-2S]-[ferredoxin] + 2 S-adenosyl-L-methionine = (sulfur carrier)-H + biotin + 2 5'-deoxyadenosine + 2 L-methionine + 2 oxidized [2Fe-2S]-[ferredoxin] [RHEA:22060]
  Cofactors: [4Fe-4S] cluster, [2Fe-2S] cluster
  Evidence for the pathway: by sequence model
